Reaction: diphosphate + Rtotalcoa c + AMP = ATP + CoA + R total 3 position
Not balanced or not checked.
Compounds:
- diphosphate (MNXM11; chebi:33019), HO7P2, charge -3, SMILES [H]OP(=O)([O-])OP(=O)([O-])[O-]
- Rtotalcoa c (MNXM4801; biggM:Rtotalcoa), C22H31N7O17P3S*, charge -4, SMILES [*]C(=O)SCCNC(=O)CCNC(=O)[C@H](O)C(C)(C)COP(=O)([O-])OP(=O)([O-])OC[C@H]1O[C@@H](N2C=NC3=C2N=CN=C3N)[C@H](O)[C@@H]1OP(=O)([O-])[O-]
- AMP (MNXM728294; chebi:456215), C10H12N5O7P, charge -2, SMILES NC1=NC=NC2=C1N=CN2[C@@H]1O[C@H](COP(=O)([O-])[O-])[C@@H](O)[C@H]1O
- ATP (MNXM3; chebi:30616), C10H12N5O13P3, charge -4, SMILES NC1=NC=NC2=C1N=CN2[C@@H]1O[C@H](COP(=O)([O-])OP(=O)([O-])OP(=O)([O-])[O-])[C@@H](O)[C@H]1O
- CoA (MNXM727276; chebi:57287), C21H32N7O16P3S, charge -4, SMILES CC(C)(COP(=O)([O-])OP(=O)([O-])OC[C@H]1O[C@@H](N2C=NC3=C2N=CN=C3N)[C@H](O)[C@@H]1OP(=O)([O-])[O-])[C@@H](O)C(=O)NCCC(=O)NCCS
- R total 3 position (MNXM739623; biggM:Rtotal3)

The same reaction in each source database:
- BiGG: AMP C10H12N5O7P + Diphosphate + Rtotal3coa c = ATP C10H12N5O13P3 + Coenzyme A + R total 3 position

Names: R group phosphotase 3

Source identifiers: BiGG R_group_phosphotase_3
MetaNetX MNXR151751
